Pathway: CTP biosynthesis via salvage pathway
Organism: Bacillus velezensis (strain DSM 23117 / BGSC 10A6 / LMG 26770 / FZB42) (Bacillus amyloliquefaciens subsp. plantarum)

Class: Pyrimidine metabolism

Sub-pathway: CTP from cytidine
Step 1 of 3: Uridine kinase, gene udk (RBAM_024430), UniProt A7Z727, EC 2.7.1.48
  uridine + ATP = UMP + ADP + H(+) [RHEA:16825]
  cytidine + ATP = CMP + ADP + H(+) [RHEA:24674]
  Location: Cytoplasm
  Evidence for the pathway: by sequence model
